ARL6IP1 (Homo sapiens): relations recorded in Comparative Toxicogenomics Database
This database curates links between chemicals and genes. Its gene-to-gene pairs are inferred by rule, often only because both genes are linked to the same chemical, so the cited papers may not show a direct effect.

ARL6IP1 has its state changed by AQP7 [PMID 11972053, 32406909]; AQP9 [PMID 11972053, 19341753, 32406909]; AS3MT [PMID 28537708, 32406909]; CTSL [PMID 23968587, 32406909]; GSTO1 [PMID 16930657, 32406909]; PNP [PMID 12928150, 19248796, 32406909]; SLCO1B1 [PMID 16479312, 32406909].
ARL6IP1 is affected by (-)-demecolcine [PMID 23649840]; 2,3,7,8-tetrachlorodibenzodioxine [PMID 19684285, 21215274, 33387578, 33956508, 34747641]; Arsenic Trioxide [PMID 14703492]; CGP 52608 [PMID 28238834]; Vincristine [PMID 23649840]; arsenite(3-) [PMID 32406909]; benzo[a]pyrene [PMID 27901495]; benzo[a]pyrene diol epoxide I [PMID 20018196]; bisphenol A [PMID 29275510, 30816183, 30903817, 34947998]; cadmium atom [PMID 35301059]; caffeine [PMID 11793227]; cisplatin [PMID 27594783]; copper(II) sulfate [PMID 19549813]; cyclosporin A [PMID 25562108]; diallyl trisulfide [PMID 34995734]; dicrotophos [PMID 28302478]; ethanol [PMID 29432896]; hydroquinone O-beta-D-glucopyranoside [PMID 17103032]; iron dichloride [PMID 35984750]; leflunomide [PMID 24136188, 28988120]; mifepristone [PMID 17584828]; paracetamol [PMID 11793227, 22230336, 33387578]; perfluorononanoic acid [PMID 32588087]; sulindac sulfide [PMID 12734198]; sunitinib [PMID 31533062].
ARL6IP1 is affected by tert-butyl hydroperoxide [PMID 15336504]; thioacetamide [PMID 11793227]; trichostatin A [PMID 28542535]; urethane [PMID 28818685]; valproic acid [PMID 25979313, 29501571].
ARL6IP1 is in a complex with G3BP1; RORA.